Organism: Homo sapiens
Source: DisGeNet, disease

Members (5):
1. CBFB, FLT3, KIT, KMT2A, MYH11

Category: Acute myelomonocytic leukemia